Pathway figure: TGFB as A Master Regulator of Aging-Associated Tissue Fibrosis
Paper: TGF-β as A Master Regulator of Aging-Associated Tissue Fibrosis. Li-Li Ren, et al. Aging Dis. 2023 Oct 1;14(5):1633-1650. PMC10529747, F3
Possible Homo sapiens genes, matched automatically to the figure's text: SMAD2, SMAD3, NOX4, SMAD4, ATM

Caption: The TGF-β signalling pathway in aging and fibrosis. TGF-β is an inactive complex formed by the combination of TGF-β with a latency-associated peptide. Latent activation of TGF-β in fibrotic illnesses may involve ROS, aging, and integrins. NOX is one of the key enzymes linking ROS and TGF-β activity. Different NOX subtypes contribute to the production of intracellular ROS. ROS overproduction can lead to DNA damage. ROS interacts with classical and nonclassical TGF-β signalling pathways to regulate inflammation and the expression of the PAI-1, P21, fibronectin, TGF-β, and NOX4 genes. ATM, ataxia telangiectasia mutated protein; JNK, c-Jun terminal kinase; NF-κB, nuclear factor-kappa B; NOX, NADPH oxidase; PAI-1, plasminogen activator inhibitor-1; ROS, reactive oxygen species; TAK1, TGF-β-activated kinase 1; TRAF, TGF-β receptor-associated factor.
